Ligand: MS023
Type: synthetic organic

Targets:
- coactivator associated arginine methyltransferase 1 [CARM1] (inhibitor, inhibition, family selective; pKi 7.6; human)
- protein arginine methyltransferase 1 [PRMT1] (inhibitor, inhibition, family selective; pKi 8.0; human)
- protein arginine methyltransferase 3 [PRMT3] (inhibitor, inhibition, family selective; pKi 7.3; human)
- protein arginine methyltransferase 6 [PRMT6] (inhibitor, inhibition, family selective; pKi 9.1; human)
- protein arginine methyltransferase 6 [PRMT6] (inhibitor, inhibition, family selective; pKd 8.2; human)
- protein arginine methyltransferase 8 [PRMT8] (inhibitor, inhibition, family selective; pKi 8.9; human)